Organism: Pseudomonas aeruginosa PAO1
General function: Involved in oxidoreductase activity
Specific function: Presumed to be a dehydrogenase, but possibly an oxidase. Participates in limited purine salvage (requires aspartate) but does not support aerobic growth on purines as the sole carbon source (purine catabolism). Deletion results in increased adenine sensitivity, suggesting that this protein contributes to the conversion of adenine to guanine nucleotides during purine salvage

Metabolites
Hydrogen ion; Hypoxanthine; NAD; NADH; Uric acid; Water; Xanthine

Gene Ontology
Function: catalytic activity; oxidoreductase activity
Process: metabolic process; oxidation reduction

Protein: Xanthine dehydrogenase molybdenum-binding subunit (xdhA, PA1524)